Pathway: adenosylcobalamin biosynthesis
Organism: Clostridium acetobutylicum (strain ATCC 824 / DSM 792 / JCM 1419 / IAM 19013 / LMG 5710 / NBRC 13948 / NRRL B-527 / VKM B-1787 / 2291 / W)

Class: Cofactor biosynthesis

Member: Cobalamin biosynthesis protein CobD, gene cobD (CA_C0582), UniProt Q97LH9
  Location: Cell membrane; Multi-pass membrane protein
  Function: Converts cobyric acid to cobinamide by the addition of aminopropanol on the F carboxylic group.
  Evidence for the pathway: by sequence model
Member: Cobyric acid synthase, gene cobQ (CA_C1374), UniProt Q97JB2
  Function: Catalyzes amidations at positions B, D, E, and G on adenosylcobyrinic A,C-diamide. NH(2) groups are provided by glutamine, and one molecule of ATP is hydrogenolyzed for each amidation.
  Evidence for the pathway: by sequence model

Sub-pathway: cob(II)yrinate a,c-diamide from sirohydrochlorin (anaerobic route)
Step 6 of 10: Cobalt-precorrin-5B C(1)-methyltransferase, gene cbiD (CA_C1377), UniProt Q97JA9, EC 2.1.1.195
  Co-precorrin-5B + S-adenosyl-L-methionine = Co-precorrin-6A + S-adenosyl-L-homocysteine [RHEA:26285]
  Function: Catalyzes the methylation of C-1 in cobalt-precorrin-5B to form cobalt-precorrin-6A.
  Evidence for the pathway: by sequence model
Step 10 of 10: Cobyrinate a,c-diamide synthase, gene cbiA (CA_C1375), UniProt Q97JB1, EC 6.3.5.11
  cob(II)yrinate + 2 L-glutamine + 2 ATP + 2 H2O = cob(II)yrinate a,c diamide + 2 L-glutamate + 2 ADP + 2 phosphate + 2 H(+) [RHEA:26289]
  Cofactors: Mg(2+)
  Evidence for the pathway: by sequence model

Sub-pathway: adenosylcobalamin from cob(II)yrinate a,c-diamide
Step 7 of 7: Adenosylcobinamide-GDP ribazoletransferase, gene cobS (CA_C1384), UniProt Q97JA2, EC 2.7.8.26
  alpha-ribazole + adenosylcob(III)inamide-GDP = adenosylcob(III)alamin + GMP + H(+) [RHEA:16049]
  alpha-ribazole 5'-phosphate + adenosylcob(III)inamide-GDP = adenosylcob(III)alamin 5'-phosphate + GMP + H(+) [RHEA:23560]
  Cofactors: Mg(2+)
  Location: Cell membrane; Multi-pass membrane protein
  Function: Joins adenosylcobinamide-GDP and alpha-ribazole to generate adenosylcobalamin (Ado-cobalamin). Also synthesizes adenosylcobalamin 5'-phosphate from adenosylcobinamide-GDP and alpha-ribazole 5'-phosphate.
  Evidence for the pathway: by sequence model
